Reactions and enzymes of one metabolic pathway
1. (9Z)-12,13-epoxyoctadecenoic acid + H2O = (9Z)-12,13-dihydroxyoctadecenoic acid
   enzyme:  (EC 3.3.2); soluble epoxide hydrolase (EC 3.3.2.10) [Homo sapiens EPHX3, EPHX2; Mus musculus Ephx3, Ephx2; Saccharomyces cerevisiae S288C LAP2; Arabidopsis thaliana LKHA4]
   note: natural substrates
   ids: KEGG R07121; MetaCyc RXN-12134; SABIO-RK 7624; BRENDA BS449106
2. 12,13-DiHOME + dioxygen + NADPH + H+ = (9Z)-12,13,17-trihydroxyoctadeca-9-enoate + NADP+ + H2O
   enzyme:  (EC 1.14.13)
   note: natural substrates
   ids: MetaCyc RXN-12135
3. vernolate + reduced [NADPH-hemoprotein reductase] + dioxygen = 9,10-12,13-diepoxyoctadecanoate + oxidized [NADPH-hemoprotein reductase] + H2O
   enzyme:  (EC 1.14.14.M33)
   note: natural substrates, generic, protein
   ids: MetaCyc RXN-12136
4. alpha-linolenate + dioxygen + reduced [NADPH-hemoprotein reductase] = (12Z,15Z)-9,10-epoxyoctadeca-12,15-dienoate + oxidized [NADPH-hemoprotein reductase] + H2O
   enzyme:  (EC 1.14.14.M33)
   note: natural substrates, generic, protein
   ids: MetaCyc RXN-12137
5. alpha-linolenate + dioxygen + reduced [NADPH-hemoprotein reductase] = (9Z,15Z)-12,13-epoxy-octadeca-9,15-dienoate + oxidized [NADPH-hemoprotein reductase] + H2O
   enzyme:  (EC 1.14.14.M33)
   note: natural substrates, generic, protein
   ids: MetaCyc RXN-12138
6. alpha-linolenate + reduced [NADPH-hemoprotein reductase] + dioxygen = (9Z,12Z)-15,16-epoxyoctadeca-9,12-dienoate + oxidized [NADPH-hemoprotein reductase] + H2O
   enzyme:  (EC 1.14.14.M33)
   note: natural substrates, generic, protein
   ids: MetaCyc RXN-12139
7. oleate + reduced [NADPH-hemoprotein reductase] + dioxygen = 9,10-epoxystearate + oxidized [NADPH-hemoprotein reductase] + H2O
   enzyme:  (EC 1.14.14.M33)
   note: natural substrates, generic, protein
   ids: MetaCyc RXN-12143
8. [glycerolipid]-linoleate + ferrocytochrome b5 + dioxygen + H+ = [glycerolipid]-vernolate + ferricytochrome b5 + H2O
   enzyme:  (EC 1.14.18)
   note: natural substrates, protein
   ids: MetaCyc RXN-9703
9. (12Z,15Z)-9,10-epoxyoctadeca-12,15-dienoate + H2O = 9,10-DiHODE
   enzyme: soluble epoxide hydrolase (EC 3.3.2.10) [Homo sapiens EPHX3, EPHX2; Mus musculus Ephx3, Ephx2; Saccharomyces cerevisiae S288C LAP2; Arabidopsis thaliana LKHA4]
   note: natural substrates
   ids: MetaCyc RXN-12141
10. (9Z,15Z)-12,13-epoxy-octadeca-9,15-dienoate + H2O = 12,13-DiHODE
   enzyme: soluble epoxide hydrolase (EC 3.3.2.10) [Homo sapiens EPHX3, EPHX2; Mus musculus Ephx3, Ephx2; Saccharomyces cerevisiae S288C LAP2; Arabidopsis thaliana LKHA4]
   note: natural substrates
   ids: MetaCyc RXN-12142
11. (9Z,12Z)-15,16-epoxyoctadeca-9,12-dienoate + H2O = 15,16-DiHODE
   enzyme: soluble epoxide hydrolase (EC 3.3.2.10) [Homo sapiens EPHX3, EPHX2; Mus musculus Ephx3, Ephx2; Saccharomyces cerevisiae S288C LAP2; Arabidopsis thaliana LKHA4]
   note: natural substrates
   ids: MetaCyc RXN-12140
Gene names in square brackets are Swiss-Prot proteins with that EC number.

Pathway: poly-hydroxy fatty acids biosynthesis (MetaCyc pathway; reactions matched in BKMS-react)